deoxycytidine kinase
Rhea reaction RHEA:46036

Enzyme classification: EC 2.7.1.74, deoxycytidine kinase
Equation: 2'-deoxycytidine + UTP = dCMP + UDP + H(+)
Left side:
- 2'-deoxycytidine: CHEBI:15698; formula C9H13N3O4, charge 0; SMILES Nc1ccn([C@H]2C[C@H](O)[C@@H](CO)O2)c(=O)n1
- UTP [UTP(4−)]: CHEBI:46398; formula C9H11N2O15P3, charge -4; SMILES O=c1ccn([C@@H]2O[C@H](COP(=O)([O-])OP(=O)([O-])OP(=O)([O-])[O-])[C@@H](O)[C@H]2O)c(=O)[nH]1
Right side:
- dCMP [2'-deoxycytosine 5'-monophosphate(2−)]: CHEBI:57566; formula C9H12N3O7P, charge -2; SMILES Nc1ccn([C@H]2C[C@H](O)[C@@H](COP(=O)([O-])[O-])O2)c(=O)n1
- UDP [UDP(3−)]: CHEBI:58223; formula C9H11N2O12P2, charge -3; SMILES O=c1ccn([C@@H]2O[C@H](COP(=O)([O-])OP(=O)([O-])[O-])[C@@H](O)[C@H]2O)c(=O)[nH]1
- H(+) [hydron]: CHEBI:15378; formula H, charge 1; SMILES [H+]
Reaction SMILES (left to right): NC1=NC(=O)N([C@H]2C[C@H](O)[C@@H](CO)O2)C=C1.O=C1C=CN([C@@H]2O[C@H](COP(=O)([O-])OP(=O)([O-])OP(=O)([O-])[O-])[C@@H](O)[C@H]2O)C(=O)N1>>NC1=NC(=O)N([C@H]2C[C@H](O)[C@@H](COP(=O)([O-])[O-])O2)C=C1.O=C1C=CN([C@@H]2O[C@H](COP(=O)([O-])OP(=O)([O-])[O-])[C@@H](O)[C@H]2O)C(=O)N1.[H+]
Status: approved, chemically balanced.
Gene Ontology function: GO:0004137 deoxycytidine kinase activity
Cross-references: MetaCyc RXN-14100
Specific form of: 2'-deoxycytidine + a ribonucleoside 5'-triphosphate = dCMP + a ribonucleoside 5'-diphosphate + H(+) (RHEA:20061)

Literature: PMID:20614893, PMID:19159229, PMID:18377927, PMID:16401075
